# ORC1 mutation
KEGG variant 4998v1, Homo sapiens
Type: Loss of function
Gene: ORC1  origin recognition complex subunit 1

Variations
mutations; OmimVar: 601902

Networks
DNA replication (nt06509)

Diseases
Meier-Gorlin syndrome (H01889)

References
Bicknell LS et al. Mutations in ORC1, encoding the largest subunit of the origin recognition complex, cause microcephalic primordial dwarfism resembling Meier-Gorlin syndrome. Nat Genet 43:350-5 (2011) doi:10.1038/ng.776
